# membrane fusion protein, antimicrobial resistance system
KEGG ortholog K24950
Symbol: yknX, yvrP

[Functional classification]
KEGG Orthology (KO) > Brite Hierarchies > Protein families: signaling and cellular processes > Transporters
Transporters > Other transporters > Accessory factors involved in transport

[Genes in model organisms]
Bacillus subtilis subsp. subtilis 168: yknX, yvrP

[Cross-references]
COG: COG0845
TC: 8.A.1 3.A.1.122

[References]
Yamada Y et al. YknWXYZ is an unusual four-component transporter with a role in protection against sporulation-delaying-protein-induced killing of Bacillus subtilis. J Bacteriol 194:4386-94 (2012) PMID:22707703
Yang HB et al. Structure of a MacAB-like efflux pump from Streptococcus pneumoniae. Nat Commun 9:196 (2018) PMID:29335499
